A drug

[Properties]
Formula: C25H21FN6O2S
Exact mass: 488.1431
Mol weight: 488.5366

[Efficacy]
Antineoplastic, Aurora kinase (serine/threonine kinase) inhibitor

[Targets]
AURK
VEGFR1 (FLT1)
PDGFR
SRC

[Pathways of the targets]
Pathways in cancer (hsa05200)

Name of this drug: Ilorasertib (USAN/INN)
KEGG drug D10423

[Classification]
Target-based classification of drugs > Protein kinases > Serine/threonine kinases > AGC group > AURK
Target-based classification of drugs > Protein kinases > Receptor tyrosine kinases (RTK) > PDGFR family > PDGFR
Target-based classification of drugs > Protein kinases > Receptor tyrosine kinases (RTK) > VEGFR family > VEGFR1 (FLT1)
Target-based classification of drugs > Protein kinases > Non-receptor tyrosine kinases > SRC family > SRC

[Cross-references]
CAS: 1227939-82-3
PubChem: 172232516
